Reaction: H2O + Gentiobiose <-> 2 beta-D-Glucose (SABIO-RK)

Candida albicans: glucan 1,3-beta-glucosidase (EC 3.2.1.58), XOG1 (P29717). Source: Hydrolase and transferase activities of the beta-1,3-exoglucanase of Candida albicans (PMID 10469155).
  H2O + Gentiobiose => beta-D-Glucose; rate law Michaelis-Menten; pH 5.6, 30 °C; concentration(Gentiobiose) 0.0002 to 0.008 M, kcat/Km(Gentiobiose) 5 M^-1 s^-1, Km(Gentiobiose) 0.26 M, kcat 1.2 s^-1
Oryza sativa: beta-glucosidase (EC 3.2.1.21), BGLU7 (Q75I93). Source: Beta-glucosidase, exo-beta-glucanase and pyridoxine transglucosylase activities of rice BGlu1 (PMID 14692878).
  H2O + Gentiobiose => beta-D-Glucose; rate law Michaelis-Menten; recombinant; pH 5, 30 °C; kcat/Km(Gentiobiose) 30 ± 3 M^-1 s^-1, Km(Gentiobiose) 0.0383 ± 0.0041 M, kcat 0.99 ± 0.08 s^-1
Oryza sativa: beta-glucosidase (EC 3.2.1.21), BGLU6 (Q8L7J2). Source: Structural and enzymatic characterization of Os3BGlu6, a rice beta-glucosidase hydrolyzing hydrophobic glycosides and (1->3)- and (1->2)-linked disaccharides (PMID 19587102).
  Gentiobiose + H2O => beta-D-Glucose; rate law Michaelis-Menten; recombinant; pH 5, 30 °C; concentration(Gentiobiose) 0.00298 to 0.0745 M, kcat 0.17 ± 0.003 s^-1, Km(Gentiobiose) 0.0149 ± 0.0011 M, kcat/Km(Gentiobiose) 11 M^-1 s^-1